Organism: Homo sapiens

Regulation collected from pathway and interaction resources:
TCF7L2 (Transcription factor 7-like 2) induces transcription of [this gene product] [Pavlidis2021; PMID 23295773]
Binding partners, no direction known: CEP126 [HPRD, SPIKE; PMID 16169070, 17145710]; CHD3 [HPRD, SPIKE; PMID 16169070]; MAP1LC3A [HPRD, SPIKE; PMID 16169070]; MKI67 [DIP, DOMINO, HPRD, Lit-BM-17, SPIKE; PMID 10878014]; VIM [HPRD, SPIKE; PMID 16169070]

Intercellular roles and location: intracellular

Target: KIF15
Identifier: Q9NS87
Protein name: Kinesin-like protein KIF15